Cartoon of two of the most promising DNA repair pathways for cancer therapeutics
DNA Repair Proteins as Molecular Targets for Cancer Therapeutics. M.R. Kelley, et al. Anticancer Agents Med Chem. ;8(4):417-425. PMC2430594, F1

Cartoon of two of the most promising DNA repair pathways for cancer therapeutics. A) The direct reversal pathway is made up of the AGT protein and recognizes O6-alkylguanine lesions in DNA. Clinically used inhibitor, O6-Benzylguanine (BG) acts as a pseudo-substrate and inactivates AGT resulting in a persistence of DNA lesions and an increase in sensitivity to agents that generate O6-lesions. B) The DNA base excision repair (BER) pathway is involved in repairing DNA damage caused by alkylating and oxidizing DNA damaging agents as well as ionizing radiation (IR). The DNA BER pathway is made of up both the short- and long-patch sub-pathways with APE1/Ref-1 playing a crucial role in both. Proteins that are currently good or potential targets for cancer therapeutics are shown in red letters.

Candidate Homo sapiens genes, from OCR of the figure and alias matching: AGT, MPG, PCNA, XRCC1, ATR, ATM
